L-histidine biosynthesis in Methanococcus aeolicus (strain ATCC BAA-1280 / DSM 17508 / OCM 812 / Nankai-3)

Class: Amino-acid biosynthesis

Sub-pathway: L-histidine from 5-phospho-alpha-D-ribose 1-diphosphate
Step 1 of 9: ATP phosphoribosyltransferase, gene hisG (Maeo_0137), UniProt A6UTA7, EC 2.4.2.17
  1-(5-phospho-beta-D-ribosyl)-ATP + diphosphate = 5-phospho-alpha-D-ribose 1-diphosphate + ATP [RHEA:18473]
  Cofactors: Mg(2+)
  Regulation: Feedback inhibited by histidine.
  Location: Cytoplasm
  Function: Catalyzes the condensation of ATP and 5-phosphoribose 1-diphosphate to form N'-(5'-phosphoribosyl)-ATP (PR-ATP). Has a crucial role in the pathway because the rate of histidine biosynthesis seems to be controlled primarily by regulation of HisG enzymatic activity.
  Evidence for the pathway: by sequence model
Step 2 of 9: Phosphoribosyl-ATP pyrophosphatase, gene hisE (Maeo_0169), UniProt A6UTD9, EC 3.6.1.31
  1-(5-phospho-beta-D-ribosyl)-ATP + H2O = 1-(5-phospho-beta-D-ribosyl)-5'-AMP + diphosphate + H(+) [RHEA:22828]
  Location: Cytoplasm
  Evidence for the pathway: by sequence model
Step 3 of 9: Phosphoribosyl-AMP cyclohydrolase, gene hisI (Maeo_0051), UniProt A6UT21, EC 3.5.4.19
  1-(5-phospho-beta-D-ribosyl)-5'-AMP + H2O = 1-(5-phospho-beta-D-ribosyl)-5-[(5-phospho-beta-D-ribosylamino)methylideneamino]imidazole-4-carboxamide [RHEA:20049]
  Cofactors: Mg(2+), Zn(2+)
  Location: Cytoplasm
  Function: Catalyzes the hydrolysis of the adenine ring of phosphoribosyl-AMP.
  Evidence for the pathway: by sequence model
Step 4 of 9: 1-(5-phosphoribosyl)-5-[(5-phosphoribosylamino)methylideneamino] imidazole-4-carboxamide isomerase, gene hisA (Maeo_1200), UniProt A6UWA5, EC 5.3.1.16
  1-(5-phospho-beta-D-ribosyl)-5-[(5-phospho-beta-D-ribosylamino)methylideneamino]imidazole-4-carboxamide = 5-[(5-phospho-1-deoxy-D-ribulos-1-ylimino)methylamino]-1-(5-phospho-beta-D-ribosyl)imidazole-4-carboxamide [RHEA:15469]
  Location: Cytoplasm
  Evidence for the pathway: by sequence model
Step 5 of 9: Imidazole glycerol phosphate synthase subunit HisF, gene hisF (Maeo_0738), UniProt A6UUZ9, EC 4.3.2.10
  5-[(5-phospho-1-deoxy-D-ribulos-1-ylimino)methylamino]-1-(5-phospho-beta-D-ribosyl)imidazole-4-carboxamide + L-glutamine = D-erythro-1-(imidazol-4-yl)glycerol 3-phosphate + 5-amino-1-(5-phospho-beta-D-ribosyl)imidazole-4-carboxamide + L-glutamate + H(+) [RHEA:24793]
  Location: Cytoplasm
  Evidence for the pathway: by sequence model
Step 6 of 9: Imidazoleglycerol-phosphate dehydratase, gene hisB (Maeo_0141), UniProt A6UTB1, EC 4.2.1.19
  D-erythro-1-(imidazol-4-yl)glycerol 3-phosphate = 3-(imidazol-4-yl)-2-oxopropyl phosphate + H2O [RHEA:11040]
  Location: Cytoplasm
  Evidence for the pathway: by sequence model
Step 7 of 9: Histidinol-phosphate aminotransferase, gene hisC (Maeo_0250), UniProt A6UTL8, EC 2.6.1.9
  L-histidinol phosphate + 2-oxoglutarate = 3-(imidazol-4-yl)-2-oxopropyl phosphate + L-glutamate [RHEA:23744]
  Cofactors: pyridoxal 5'-phosphate
  Evidence for the pathway: by sequence model
